Spry1: innate immunity interactions
Curated in InnateDB. Organism: Mus musculus.

GRB2 interacts with Spry1 (physical association). anti bait coimmunoprecipitation, epithelial cell, embryonic kidney cell line, PMID 16339969; pull down, epithelial cell, embryonic kidney cell line, PMID 16339969
SOS1 interacts with Spry1 (physical association). anti bait coimmunoprecipitation, epithelial cell, embryonic kidney cell line, PMID 16339969
SPRY2 interacts with Spry1 (physical association). anti tag coimmunoprecipitation, epithelial cell, embryonic kidney cell line, PMID 16339969
SPRY3 interacts with Spry1 (physical association). anti tag coimmunoprecipitation, epithelial cell, embryonic kidney cell line, PMID 16339969
Spry1 interacts with Spry4 (physical association). anti tag coimmunoprecipitation, epithelial cell, embryonic kidney cell line, PMID 16339969; anti bait coimmunoprecipitation, fibroblast, embryonic fibroblast cell line, PMID 16339969; affinity chromatography technology, PMID 16339969
Spry1 physically associates with Spry1 (physical association; Spry1 as self, Spry1 as self). anti tag coimmunoprecipitation, epithelial cell, embryonic kidney cell line, PMID 16339969; affinity chromatography technology, PMID 16339969